# [histone H3]-lysine9 N-trimethyltransferase
EC 2.1.1.355
Class: Transferases > Transferring one-carbon groups > Methyltransferases
Systematic name: S-adenosyl-L-methionine:[histone H3]-L-lysine9 N6-trimethyltransferase
Also called: KMT1A (gene name); KMT1B (gene name); KMT1C (gene name); KMT1D (gene name); KMT1F (gene name); MT8 (gene name); SUV39H1 (gene name); G9A (gene name); EHMT1 (gene name); PRDM2 (gene name)

Reaction:
* 3 S-adenosyl-L-methionine + a [histone H3]-L-lysine9 = 3 S-adenosyl-L-homocysteine + a [histone H3]-N6,N6,N6-trimethyl-L-lysine9 (overall reaction)
* (1a) S-adenosyl-L-methionine + a [histone H3]-L-lysine9 = S-adenosyl-L-homocysteine + a [histone H3]-N6-methyl-L-lysine9
* (1b) S-adenosyl-L-methionine + a [histone H3]-N6-methyl-L-lysine9 = S-adenosyl-L-homocysteine + a [histone H3]-N6,N6-dimethyl-L-lysine9
* (1c) S-adenosyl-L-methionine + a [histone H3]-N6,N6-dimethyl-L-lysine9 = S-adenosyl-L-homocysteine + a [histone H3]-N6,N6,N6-trimethyl-L-lysine9

Reactions in KEGG:
* Protein lysine + S-Adenosyl-L-methionine <=> Protein N6-methyl-L-lysine + S-Adenosyl-L-homocysteine (R03875)
* S-Adenosyl-L-methionine + Protein N6-methyl-L-lysine <=> S-Adenosyl-L-homocysteine + Protein N6,N6-dimethyl-L-lysine (R04866)
* S-Adenosyl-L-methionine + Protein N6,N6-dimethyl-L-lysine <=> S-Adenosyl-L-homocysteine + Protein N6,N6,N6-trimethyl-L-lysine (R04867)

Substrates:
* S-adenosyl-L-methionine; [histone H3]-L-lysine9; [histone H3]-N6-methyl-L-lysine9; [histone H3]-N6,N6-dimethyl-L-lysine9

Products:
* S-adenosyl-L-homocysteine; [histone H3]-N6,N6,N6-trimethyl-L-lysine9; [histone H3]-N6-methyl-L-lysine9; [histone H3]-N6,N6-dimethyl-L-lysine9

Pathways:
* Lysine degradation (map00310)
* Metabolic pathways (map01100)

Comment:
* This entry describes several enzymes that successively methylate the L-lysine9 residue of histone H3 (H3K9), ultimately generating a trimethylated form. These modifications influence the binding of chromatin-associated proteins. In general, the methylation of H3K9 leads to transcriptional repression of the affected target genes. cf. EC 2.1.1.367, [histone H3]-lysine9 N-methyltransferase, EC 2.1.1.368, [histone H3]-lysine9 N-dimethyltransferase, and EC 2.1.1.366, [histone H3]-N6,N6-dimethyl-lysine9 N-methyltransferase.

Orthologs:
* [histone H3]-lysine9 N-trimethyltransferase EHMT (EHMT, K11420): human EHMT2, EHMT1; Arabidopsis SUVH6, SUVH2, SUVH5, SUVH9, SUVH4
* [histone H3]-lysine9 N-trimethyltransferase SETDB2 (SETDB2, K18494): human SETDB2
* [histone H3]-lysine9 N-trimethyltransferase PRDM2 (PRDM2, RIZ, K11432): human PRDM2
* [histone H3]-lysine9 N-trimethyltransferase SUV39H (SUV39H, CLR4, K11419): human SUV39H1, SUV39H2

History:
* EC 2.1.1.355 created 1976 as EC 2.1.1.43, modified 1982, modified 1983, part transferred 2019 to EC 2.1.1.355, modified 2020

References:
* O'Carroll D et al. Isolation and characterization of Suv39h2, a second histone H3 methyltransferase  gene that displays testis-specific expression. Mol Cell Biol 20:9423-33 (2000) PMID:11094092
* Schotta G et al. Central role of Drosophila SU(VAR)3-9 in histone H3-K9 methylation and heterochromatic gene silencing. EMBO J 21:1121-31 (2002) PMID:11867540
* Tachibana M et al. G9a histone methyltransferase plays a dominant role in euchromatic histone H3 lysine 9 methylation and is essential for early embryogenesis. Genes Dev 16:1779-91 (2002) PMID:12130538
* Schultz DC et al. SETDB1: a novel KAP-1-associated histone H3, lysine 9-specific methyltransferase  that contributes to HP1-mediated silencing of euchromatic genes by KRAB zinc-finger proteins. Genes Dev 16:919-32 (2002) PMID:11959841
* Kim KC et al. Inactivation of a histone methyltransferase by mutations in human cancers. Cancer Res 63:7619-23 (2003) PMID:14633678
* Wu H et al. Structural biology of human H3K9 methyltransferases. PLoS One 5:e8570 (2010) PMID:20084102
